Organism: Drosophila melanogaster

Receptors in cell-cell communication lists:
- PlexA: listed by FlyPhoneDB, FlyPhoneDB2; other; high rank; annotation
- PlexB (Plexin-B): listed by FlyPhoneDB2; other; moderate rank; prediction
- btl (Fibroblast growth factor receptor homolog 2): listed by FlyPhoneDB2; other; moderate rank; prediction

Ligand: Sema5c
Protein name: Semaphorin 5c